Reaction: H2O + threo-10-Phosphonooxy-9-hydroxy-octadecanoic acid <-> Phosphate + threo-9,10-Dihydroxyoctadecanoate (SABIO-RK)

Homo sapiens: lipid-phosphate phosphatase (EC 3.1.3.76), EPHX2 (P34913). Source: The soluble epoxide hydrolase encoded by EPXH2 is a bifunctional enzyme with novel lipid phosphate phosphatase activity (PMID 12574510).
  - threo-10-Phosphonooxy-9-hydroxy-octadecanoic acid + H2O => Phosphate + threo-9,10-Dihydroxyoctadecanoate; cofactor Mg2+; rate law Hill Cooperativity; recombinant; pH 7.4, 30 °C; Hill coefficient(threo-10-Phosphonooxy-9-hydroxy-octadecanoic acid) 1.9 ± 0.1, kcat/Km(threo-10-Phosphonooxy-9-hydroxy-octadecanoic acid) 1.67e+04 ± 22 M^-1 s^-1, Vmax 5.633e-06 ± 2e-07 mol s^-1 g^-1, concentration(threo-10-Phosphonooxy-9-hydroxy-octadecanoic acid) 1e-06 to 0.0001 M, kcat 0.35 ± 0.01 s^-1, S_half(threo-10-Phosphonooxy-9-hydroxy-octadecanoic acid) 2.09e-05 ± 3e-07 M
  - threo-10-Phosphonooxy-9-hydroxy-octadecanoic acid + H2O => threo-9,10-Dihydroxyoctadecanoate + Phosphate; cofactor Mg2+